RHEA:15373: columbamine O-methyltransferase

Enzyme classification: EC 2.1.1.118, columbamine O-methyltransferase
Equation: columbamine + S-adenosyl-L-methionine = palmatine + S-adenosyl-L-homocysteine + H(+)
Left side:
- columbamine: CHEBI:15920; formula C20H20NO4, charge 1; SMILES COc1cc2c(cc1O)-c1cc3ccc(OC)c(OC)c3c[n+]1CC2
- S-adenosyl-L-methionine [S-adenosyl-L-methionine zwitterion]: CHEBI:59789; formula C15H23N6O5S, charge 1; SMILES C[S+](CC[C@H]([NH3+])C(=O)[O-])C[C@H]1O[C@@H](n2cnc3c(N)ncnc32)[C@H](O)[C@@H]1O
Right side:
- palmatine: CHEBI:16096; formula C21H22NO4, charge 1; SMILES COc1cc2c(cc1OC)-c1cc3ccc(OC)c(OC)c3c[n+]1CC2
- S-adenosyl-L-homocysteine [S-adenosyl-L-homocysteine zwitterion]: CHEBI:57856; formula C14H20N6O5S, charge 0; SMILES Nc1ncnc2c1ncn2[C@@H]1O[C@H](CSCC[C@H]([NH3+])C(=O)[O-])[C@@H](O)[C@H]1O
- H(+) [hydron]: CHEBI:15378; formula H, charge 1; SMILES [H+]
Reaction SMILES (left to right): COC1=C(O)C=C2C(=C1)CC/[N+]1=C/C3=C(C=CC(OC)=C3OC)/C=C\21.C[S+](CC[C@H]([NH3+])C(=O)[O-])C[C@H]1O[C@@H](N2C=NC3=C2N=CN=C3N)[C@H](O)[C@@H]1O>>COC1=CC2=C(C=C1OC)C1=CC3=CC=C(OC)C(OC)=C3C=[N+]1CC2.NC1=NC=NC2=C1N=CN2[C@@H]1O[C@H](CSCC[C@H]([NH3+])C(=O)[O-])[C@@H](O)[C@H]1O.[H+]
Status: approved, chemically balanced.
Gene Ontology function: GO:0030778 columbamine O-methyltransferase activity
Cross-references: MetaCyc 2.1.1.118-RXN; KEGG R03721

Enzymes curated in Swiss-Prot (1 proteins, 1 organisms):
- Coptis japonica (Japanese goldthread): Columbamine O-methyltransferase (Q8H9A8; experimental; PMID:12423366)

Literature: PMID:12423366
